Mccc1, methylcrotonoyl-CoA carboxylase 1 (alpha) (Rattus norvegicus)
============================================================

Lipid-related gene in the LIPID MAPS Proteome Database (LMP013124). Gene ID 294972. UniProt Q5I0C3.

Alternate names: methylcrotonoyl-CoA carboxylase subunit alpha, mitochondrial; methylcrotonoyl-Coenzyme A carboxylase 1 (alpha); MCCase subunit alpha {ECO:0000250 UniProtKB:Q96RQ3}; mccc1 {ECO:0000312 EMBL:AAH88473.1, ECO:0000312 RGD:1310615}; 3-methylcrotonyl-CoA carboxylase 1 {ECO:0000250 UniProtKB:Q96RQ3}; 3-methylcrotonyl-CoA:carbon dioxide ligase subunit alpha {ECO:0000250 UniProtKB:Q96RQ3}; 3-methylcrotonyl-CoA carboxylase biotin-containing subunit {ECO:0000250 UniProtKB:Q96RQ3}; methylcrotonoyl-CoA carboxylase subunit alpha, mitochondrial {ECO:0000250 UniProtKB:Q96RQ3};
Map Location: 2q25
EC Number: 6.4.1.4
Catalytic Activity: ATP + 3-methylcrotonoyl-CoA + HCO(3)(-) = ADP + phosphate + 3-methylglutaconyl-CoA
Cofactor: Name=biotin; Xref=ChEBI:CHEBI:57586; Evidence= ; Note=Biotin. ;
Function: Biotin-attachment subunit of the 3-methylcrotonyl-CoA carboxylase, an enzyme that catalyzes the conversion of 3- methylcrotonyl-CoA to 3-methylglutaconyl-CoA, a critical step for leucine and isovaleric acid catabolism
Pathway: Amino-acid degradation; L-leucine degradation; (S)-3- hydroxy-3-methylglutaryl-CoA from 3-isovaleryl-CoA: step 2/3.
Similarity: Contains 1 ATP-grasp domain. {ECO:0000255 PROSITE- ProRule:PRU00409}.
Similarity: Contains 1 biotin carboxylation domain
Similarity: Contains 1 biotinyl-binding domain
Subcellular Location: Mitochondrion matrix .
Subunit: Probably a dodecamer composed of six biotin-containing alpha subunits (MCCC1) and six beta (MCCC2) subunits
KEGG pathways: Leucine degradation, leucine => acetoacetate + acetyl-CoA; Metabolic pathways; Valine, leucine and isoleucine degradation
GO function: ATP binding (IEA); biotin carboxylase activity (IEA); metal ion binding (IEA); methylcrotonoyl-CoA carboxylase activity (ISS)
GO process: leucine catabolic process (IEA)
GO component: mitochondrion (IEA)
Domains: ATP-grasp fold; ATP-grasp fold, subdomain 1; ATP-grasp fold, subdomain 2; Biotin carboxylase, C-terminal; Biotin carboxylation domain; Biotin-binding site; Biotin/lipoyl attachment; Carbamoyl-phosphate synthase, large subunit, N-terminal; Carbamoyl-phosphate synthetase large subunit-like, ATP-binding domain; Pre-ATP-grasp domain; Rudiment single hybrid motif; Single hybrid motif